MNXR164188: 1H-pyrrole-2-carbonyl-[peptidyl-carrier protein] brominase

Reaction: a 1H-pyrrole-2-carbonyl-[Bmp1 prolyl-carrier protein] + 3 FADH2 + 9 H(+) + 3 O2 + 3 bromide = 3 FAD + O-[S-(3,4,5-tribromopyrrole-2-carbonyl)pantetheine-4'-phosphoryl]serine residue + 6 H2O
Mass and charge balanced.
Compounds:
- a 1H-pyrrole-2-carbonyl-[Bmp1 prolyl-carrier protein] (MNXM1089682; metacycM:Bmp1-pyrrole-2-carboxylate), C19H28N4O9PS*2, charge -1, SMILES [*]N[C@@H](COP(=O)([O-])OCC(C)(C)[C@@H](O)C(=O)NCCC(=O)NCCSC(=O)C1=CC=CN1)C([*])=O
- FADH2 (MNXM1105762; chebi:58307), C27H33N9O15P2, charge -2, SMILES CC1=CC2=C(C=C1C)N(C[C@H](O)[C@H](O)[C@H](O)COP(=O)([O-])OP(=O)([O-])OC[C@H]1O[C@@H](N3C=NC4=C3N=CN=C4N)[C@H](O)[C@@H]1O)C1=C(N2)C(=O)NC(=O)N1
- H(+) (MNXM1; mnx:PROTON), H, charge 1, SMILES [H+]
- O2 (MNXM735438; chebi:15379), O2, charge 0, SMILES O=O
- bromide (MNXM740736; chebi:15858), Br, charge -1, SMILES [Br-]
- FAD (MNXM1364149; chebi:57692), C27H33N9O15P2, charge 0, SMILES CC1=CC2=C(C=C1C)N(C[C@H](O)[C@H](O)[C@H](O)COP(=O)(O)OP(=O)(O)OC[C@H]1O[C@@H](N3C=NC4=C3N=CN=C4N)[C@H](O)[C@@H]1O)C1=NC(=O)NC(=O)C1=N2
- O-[S-(3,4,5-tribromopyrrole-2-carbonyl)pantetheine-4'-phosphoryl]serine residue (MNXM742354; chebi:140456), C19H25Br3N4O9PS*2, charge -1, SMILES [*]N[C@@H](COP(=O)([O-])OCC(C)(C)[C@@H](O)C(=O)NCCC(=O)NCCSC(=O)C1=C(Br)C(Br)=C(Br)N1)C([*])=O
- H2O (WATER; mnx:WATER), H2O, charge 0, SMILES [H]O[H]
EC numbers: 1.14.19.57 (1H-pyrrole-2-carbonyl-[peptidyl-carrier protein] brominase)

The same reaction in each source database:
- MetaCyc RXN-19072: a 1H-pyrrole-2-carbonyl-[Bmp1 prolyl-carrier protein] + 3 bromide + 3 dioxygen + 3 FADH2 => a 3,4,5-tribromo-1H-pyrrole-2-carbonyl-[Bmp1 prolyl-carrier protein] + 6 H2O + 3 FAD
